2'-Dehydrokanamycin A (cpd31152) in ModelSEED biochemistry

formula C18H38N4O11, charge 4, mass 482.2224; SMILES [NH3+]C[C@H]1O[C@H](O[C@H]2[C@H](O)[C@@H](O[C@H]3O[C@H](CO)[C@@H](O)[C@H]([NH3+])[C@H]3O)[C@H]([NH3+])C[C@@H]2[NH3+])C(=O)[C@@H](O)[C@@H]1O; InChIKey FQALWUBUOWECTR-WSWRBCCJSA-R

Synonyms: (1S,2R,3R,4S,6R)-4,6-diazaniumyl-3-[(6-azaniumyl-6-deoxy-alpha-D-arabino-hexopyranosyl-2-ulose)oxy]-2-hydroxycyclohexyl 3-azaniumyl-3-deoxy-alpha-D-glucopyranoside; 2'-dehydrokanamycin A(4+); 2'-ketokanamycin(4+); 2'-oxokanamycin

KEGG C20509; MetaCyc CPD-15254; ChEBI 72757

Formed in:
- O2 + 2-Oxoglutarate + Bekanamycin => CO2 + NH3 + Succinate + 2'-Dehydrokanamycin A (rxn40146, EC 1.14.11.37)
- NADP + Kanamycin A <=> NADPH + H+ + 2'-Dehydrokanamycin A (rxn40221, EC 1.1.1.355)